Organism: Escherichia coli K-12 MG1655
Source: EcoCyc 27.1

Reactions in order:
1. initiator tRNAmet + L-methionine + ATP => L-methionyl-tRNAfmet + diphosphate + AMP (EC 6.1.1.10)
   enzyme: methionine—tRNA ligase, encoded by metG (b2114); cofactors: Mg2+, Zn2+; inhibited by adenosine; evidence: experimental, PMID 3061464, 4581817, 4581818, 4592651
2. tRNAgly + glycine + ATP => glycyl-tRNAgly + diphosphate + AMP (EC 6.1.1.14)
   enzyme: glycine—tRNA ligase, encoded by glyQ (b3560) + glyS (b3559); cofactors: Mg2+; inhibited by N-ethylmaleimide; Km glycine 150 µM, ATP 400 µM, tRNAgly 0.2 µM, ATP 42 µM, tRNAgly 0.68 µM, glycine 160 µM; kcat tRNAgly 36.6667 /s; evidence: experimental, PMID 6992865, 4594761, 6352702, 3536904, 2404005, 9171287
3. tRNAhis + L-histidine + ATP => L-histidyl-tRNAhis + diphosphate + AMP (EC 6.1.1.21)
   enzyme: histidine—tRNA ligase, encoded by hisS (b2514); cofactors: Mg2+; inhibited by histidinol (competitive); Km L-histidine 35.4 µM, ATP 675 µM, ATP 560 µM, L-histidine 8 µM, tRNAhis 0.34 µM, tRNAhis 1.4 µM, ATP 890 µM, L-histidine 30 µM, tRNAhis 3.5 µM; kcat L-histidine 133 /s, ATP 203 /s, tRNAhis 2.6 /s, ATP 34 /s, ATP 120 /s, L-histidine 7 /s, L-histidine 142 /s, L-histidine 130 /s, tRNAhis 1.71 /s, tRNAhis 2.02 /s; evidence: experimental, PMID 4591623, 17889423, 9266856, 9131996, 11329259, 15751955
4. L-lysine + tRNAlys + ATP => L-lysyl-tRNAlys + diphosphate + AMP (EC 6.1.1.6)
   enzyme: lysine—tRNA ligase, encoded by lysU (b4129); cofactors: Mg2+; inhibited by cadaverine (competitive), Zn2+; Km tRNAlys 13 µM, L-lysine 0.7 µM, tRNAlys 26 µM; kcat tRNAlys 0.07 /s; evidence: experimental, PMID 7782306, 3325036, 2554306, 10213598. Note: Initial characterization was done with the enzyme from E. coli B [PMID 4893081, 4313535, 4351027, 4333590, 11946604, 4348067, 323252].
   enzyme: lysine—tRNA ligase, encoded by lysS (b2890); inhibited by Zn2+, cadaverine (competitive); Km ATP 12 µM, ATP 174 µM, diphosphate 35 µM, L-lysine 4.5 µM, L-lysine 2.6 µM, tRNAlys 10 µM; kcat ATP 50 /s, ATP 3.4 /s, L-lysine 1.8 /s; evidence: experimental, PMID 6756470, 3325036, 1520738, 7782306, 7794932, 9614943, 15362869. Note: The enzyme was initially purified and characterized from E. coli B [PMID 4313535, 4351027, 4333590, 11946604, 11946605].
5. elongator tRNAMet + L-methionine + ATP => L-methionyl-tRNAmet + diphosphate + AMP (EC 6.1.1.10)
   enzyme: methionine—tRNA ligase, encoded by metG (b2114); cofactors: Mg2+, Zn2+; Km L-methionine 40 µM, ATP 300 µM, L-methionine 78 µM; evidence: experimental, PMID 3061464, 4297674, 4621706, 4581817, 4581818, 4581819, 4592651
6. tRNAphe + L-phenylalanine + ATP => L-phenylalanyl-tRNAphe + diphosphate + AMP (EC 6.1.1.20)
   enzyme: phenylalanine—tRNA ligase, encoded by pheT (b1713) + pheS (b1714); cofactors: Mg2+; inhibited by 2-phenylacetamidine (competitive), phenylalaninol (competitive), Zn2+, benzyl alcohol (competitive), phenyl-thiazolylurea-sulfonamides (competitive), benzylguanidine (competitive), 3-phenylpropanoate (competitive), N-benzylbenzamidine (competitive); Km tRNAphe 0.08 µM, L-phenylalanine 5.3 µM, ATP 90 µM, L-phenylalanine 2 µM, tRNAphe 2.7 µM, ATP 130 µM, L-phenylalanine 3.2 µM; kcat tRNAphe 0.816667 /s, L-phenylalanine 3.33333 /s, tRNAphe 1.41667 /s, L-phenylalanine 199 /s; evidence: experimental, PMID 4578095, 4603142, 6360212, 6754571, 4373046, 1420156, 27086674. Note: Equilibrium constants at various Mg2+ concentrations have been measured [PMID 17889423].
7. tRNApro + L-proline + ATP => L-prolyl-tRNApro + diphosphate + AMP (EC 6.1.1.15)
   enzyme: proline—tRNA ligase, encoded by proS (b0194); Km ATP 120 µM, tRNApro 14.14 µM, tRNApro 0.55 µM, L-proline 150 µM, L-proline 250 µM, L-proline 290 µM, L-proline 300 µM; kcat tRNApro 0.4 /s, L-proline 0.23 /s, L-proline 81 /s, L-proline 14 /s, tRNApro 0.239 /s, L-proline 70 /s; evidence: experimental, PMID 9062123, 17283340, 18180290, 18513497, 22356126, 23731272, 31542226, 32681406, 34761260, 16864571. Note: The enzyme was initially purified from E. coli 9723 [PMID 14217147] and E. coli B [PMID 4886431, 4314590, 4330060].  Kinetic parameters from [PMID 9062123] were measured for the ATP-PPi exchange reaction.
8. tRNAser + L-serine + ATP => L-seryl-tRNAser + diphosphate + AMP (EC 6.1.1.11)
   enzyme: L-serine:tRNASer ligase (AMP-forming), encoded by serS (b0893); cofactors: Mg2+; inhibited by serine methyl ester (competitive), serine hydroxamate (competitive), serinamide (competitive); Km ATP 0.068 µM, tRNAser 1.2 µM, L-serine 70 µM; evidence: experimental, PMID 4906848, 8065908, 17889423, 17931630, 1939093, 4942762. Note: The magnesium dependency of the equilibrium constant of SerRS has been measured [PMID 17889423].
9. tRNAthr + L-threonine + ATP => L-threonyl-tRNAthr + diphosphate + AMP (EC 6.1.1.3)
   enzyme: threonine—tRNA ligase, encoded by thrS (b1719); cofactors: Zn2+; inhibited by borrelidin (noncompetitive), obafluoridin; Km L-threonine 102 µM, tRNAthr 0.9 µM, tRNAthr 0.05 µM, L-threonine 120.3 µM, tRNAthr 0.86 µM, L-threonine 201 µM, ATP 267 µM, tRNAthr 0.115 µM, L-threonine 83 µM, ATP 120 µM, L-threonine 110 µM, tRNAthr 0.03 µM, tRNAthr 1.5 µM, L-threonine 230 µM, ATP 235 µM; kcat L-threonine 27 /s, tRNAthr 0.7 /s, tRNAthr 0.53 /s, L-threonine 34.6 /s, tRNAthr 2.01 /s, L-threonine 36 /s, L-threonine 33 /s, tRNAthr 0.05 /s, L-threonine 90 /s; evidence: experimental, PMID 2676521, 4577856, 330505, 1701663, 14690420, 10881191, 15507440, 18997014, 20504770, 8031907, 30642164
10. L-tryptophan + tRNAtrp + ATP => L-tryptophanyl-tRNAtrp + diphosphate + AMP (EC 6.1.1.2)
   enzyme: L-tryptophan—tRNA ligase, encoded by trpS (b3384); cofactors: Mg2+; inhibited by indolmycin (competitive), tryptophanhydroxamate (competitive); Km ATP 200 µM, L-tryptophan 17 µM, ATP 190 µM, tRNAtrp 0.34 µM, L-tryptophan 12.4 µM; kcat ATP 1.5 /s, L-tryptophan 2 /s; evidence: experimental, PMID 8155701, 4371652, 786633, 7729548, 8555191. Note: Some properties of TrpRS were first measured using enzyme purified from E. coli B [PMID 4332555].
11. tRNAtyr + L-tyrosine + ATP => L-tyrosyl-tRNAtyr + diphosphate + AMP (EC 6.1.1.1)
   enzyme: L-tyrosine—tRNA ligase, encoded by tyrS (b1637); inhibited by dATP; Km ATP 430 µM, L-tyrosine 7.13 µM, tRNAtyr 0.37 µM, tRNAtyr 0.3 µM, tRNAtyr 0.52 µM, L-tyrosine 5.3 µM, L-tyrosine 8 µM, L-tyrosine 3.3 µM, ATP 500 µM, L-tyrosine 15 µM; kcat tRNAtyr 1.32 /s, L-tyrosine 14.2 /s, L-tyrosine 0.74 /s, L-tyrosine 12 /s; evidence: experimental, PMID 4626368, 10572925, 1096941, 11006270, 12097643, 28741290. Note: Alternative substrate data was derived from experiments with TyrRS from E. coli B [PMID 4289778].  The effect of chloride and magnesium ions on the kinetics of TyrRS has been measured [PMID 10572925].
12. tRNAasp + L-aspartate + ATP => L-aspartyl-tRNAasp + diphosphate + AMP (EC 6.1.1.23, 6.1.1.12)
   enzyme: L-aspartate—tRNA ligase, encoded by aspS (b1866); inhibited by aspartyl-phosphonate-adenosine, L-aspartyl adenylate, 5'-O-[N-(L-Aspartyl)sulfamoyl]adenosine (competitive); Km tRNAasp 0.08 µM, ATP 91 µM, ATP 90 µM, L-aspartate 60 µM, tRNAasp 0.6 µM; kcat ATP 12 /s, ATP 18 /s, tRNAasp 0.55 /s; evidence: experimental, PMID 9171418, 2129559, 10918062, 18076053, 12766171, 15289581. Note: Kinetic parameters were also measured in crude extracts of a strain overexpressing aspS [PMID 2129559].  Purification of the enzyme from E. coli B has been described [PMID 342244].
13. tRNAasn + L-asparagine + ATP => L-asparaginyl-tRNAasn + diphosphate + AMP (EC 6.1.1.22)
   enzyme: asparagine—tRNA ligase, encoded by asnS (b0930); Km L-asparagine 32.3 µM, ATP 76 µM, L-asparagine 32 µM; kcat ATP 1.3 /s, L-asparagine 1.6 /s; evidence: experimental, PMID 1544480, 2009959. Note: Kinetic parameters of purified wild type and mutant enzymes for both the ATP-PPi exchange reaction and the aminoacylation reaction were measured under various conditions [PMID 2009959, 1544480]. Reported below are the values measured for the aminoacylation reaction at 37°C.
14. tRNAala + L-alanine + ATP => L-alanyl-tRNAala + diphosphate + AMP (EC 6.1.1.7)
   enzyme: alanine—tRNA ligase, encoded by alaS (b2697); cofactors: Zn2+; inhibited by o-phenanthroline; Km L-alanine 190 µM, tRNAala 0.29 µM, ATP 4.4 µM; evidence: experimental, PMID 7005211, 340903, 1712632, 2548595
15. tRNAval + L-valine + ATP => L-valyl-tRNAval + diphosphate + AMP (EC 6.1.1.9)
   enzyme: valine—tRNA ligase, encoded by valS (b4258); cofactors: Mg2+; Km tRNAval 0.55 µM, L-valine 4.3 µM, L-valine 39.5 µM, L-valine 47 µM, L-valine 70 µM, L-valine 53 µM, ATP 1300 µM; kcat ATP 50 /s, L-valine 1.5 /s, L-valine 13.9 /s; evidence: experimental, PMID 4897802, 15826650, 20498377
16. tRNAleu + L-leucine + ATP => L-leucyl-tRNAleu + diphosphate + AMP (EC 6.1.1.4)
   enzyme: leucine—tRNA ligase, encoded by leuS (b0642); Km ATP 240 µM, ATP 280 µM, L-leucine 20 µM, L-leucine 52 µM, tRNAleu 0.7 µM, tRNAleu 0.73 µM, tRNAleu 1.5 µM, tRNAleu 1.6 µM, tRNAleu 2.5 µM, tRNAleu 2.6 µM, ATP 260 µM, L-leucine 15 µM, tRNAleu 1.6 µM; kcat ATP 3.6 /s, ATP 4.2 /s, ATP 4.9 /s, L-leucine 3 /s, L-leucine 5.2 /s, L-leucine 6.1 /s, L-leucine 11 /s, L-leucine 171 /s, tRNAleu 0.12 /s, tRNAleu 2.9 /s, tRNAleu 3.4 /s, tRNAleu 3.9 /s, tRNAleu 5 /s, tRNAleu 5.1 /s, tRNAleu 9.6 /s; evidence: experimental, PMID 3320963, 10024478, 14705941, 16300391, 17311409, 17378584, 22648413
17. tRNAile + L-isoleucine + ATP => L-isoleucyl-tRNAile + diphosphate + AMP (EC 6.1.1.5)
   enzyme: isoleucine—tRNA ligase, encoded by ileS (b0026); cofactors: Zn2+; inhibited by pseudomonic acid A, 2-iodo-L-isoleucine-NHSO2-AMP, isoleucine tetrazole; Km L-isoleucine 1.3 µM, ATP 540 µM, ATP 280 µM, ATP 700 µM, L-isoleucine 3.6 µM, L-isoleucine 5.2 µM, tRNAile 2.1 µM, L-isoleucine 5.69 µM, ATP 30 µM; kcat L-isoleucine 27.1 /s, ATP 1.37 /s, L-isoleucine 1.46 /s, ATP 80.4 /s, L-isoleucine 104 /s, tRNAile 3.1 /s; evidence: experimental, PMID 4334974, 8129874, 19557155, 764868, 8286369. Note: Many biochemical experiments on IleRS were done with the enzyme from E. coli MRE600 (e.g. [PMID 4581276]), which is not a K-12 strain, or with the E. coli B enzyme (e.g. [PMID 5324172, 789377]).  Pseudomonic acid (mupirocin) is a competitive inhibitor of IleRS from E. coli B [PMID 6258580].   The magnesium dependency of the equilibrium constant of IleRS has been measured [PMID 17889423].
18. tRNAGlu + L-glutamate + ATP => L-glutamyl-tRNAGlu + diphosphate + AMP (EC 6.1.1.17)
   enzyme: glutamate—tRNA ligase, encoded by gltX (b2400); cofactors: Mg2+, Zn2+; inhibited by glutamyl-β-ketophosphonate-adenosine (competitive), 5'-O-[N-(L-glutamyl)-sulfamoyl] adenosine (competitive); Km tRNAGlu 0.3 µM, L-glutamate 86 µM, L-glutamate 65.4 µM, L-glutamate 100 µM, ATP 180 µM, ATP 250 µM, tRNAGlu 0.08 µM, tRNAGlu 0.12 µM, ATP 340 µM, tRNAGlu 0.13 µM, L-glutamate 60 µM; kcat tRNAGlu 6.4 /s, L-glutamate 5.3 /s; evidence: experimental, PMID 3003503, 15096594, 10215844, 17671438, 4341531, 4341532, 4560497, 786370, 368055, 369459, 229901, 229902, 7014220, 1384858, 8218204, 19496540, 25686371, 8642591, 386286, 22584057. Note: The presence of a co-purifying 46 kDa protein decreases the Km of GluRS for glutamate and ATP and increases the Km for tRNAGlu [PMID 4560497].  Kinetic studies were performed with a catalytic domain mutant (R266L). The mutant was found to glutamylate tRNAGlu with a lower efficiency than wild type (9.9 vs 0.3 μM) [PMID 22584057].
19. tRNAgln + L-glutamine + ATP => L-glutaminyl-tRNAgln + diphosphate + AMP (EC 6.1.1.18)
   enzyme: glutamine—tRNA ligase, encoded by glnS (b0680); inhibited by glutaminyl-β-ketophosphonate-adenosine (competitive); Km tRNAgln 0.2 µM, tRNAgln 0.31 µM, L-glutamine 193 µM, ATP 210 µM, L-glutamine 150 µM, L-glutamine 190 µM, L-glutamine 260 µM, L-glutamine 114 µM, ATP 110 µM, tRNAgln 0.5 µM; kcat tRNAgln 2.3 /s, L-glutamine 4.7 /s, L-glutamine 3.2 /s, L-glutamine 2.8 /s, L-glutamine 2.62 /s, tRNAgln 3.3 /s; evidence: experimental, PMID 4931752, 6749844, 7680483, 7506418, 7659511, 8555233, 8601833, 8617245, 8692925, 9657697, 15452355, 15845537, 16734422, 17049867, 9738468, 18477696. Note: The purified enzyme described in [PMID 6989402] was obtained from E. coli MRE600, which is not a K-12 strain.
20. tRNAcys + L-cysteine + ATP => L-cysteinyl-tRNAcys + diphosphate + AMP (EC 6.1.1.16)
   enzyme: cysteine—tRNA ligase, encoded by cysS (b0526); cofactors: Zn2+; Km ATP 220 µM, ATP 250 µM, ATP 338 µM, L-cysteine 7.2 µM, L-cysteine 29 µM, L-cysteine 31 µM, tRNAcys 0.4 µM, tRNAcys 0.64 µM, tRNAcys 1.16 µM, tRNAcys 1.2 µM, tRNAcys 1.5 µM, L-cysteine 22 µM, ATP 290 µM, tRNAcys 0.35 µM; kcat ATP 4.4 /s, ATP 22.6 /s, ATP 57 /s, ATP 91 /s, ATP 142 /s, L-cysteine 4.8 /s, L-cysteine 35 /s, L-cysteine 79 /s, tRNAcys 0.5 /s, tRNAcys 0.9 /s, tRNAcys 2.46 /s, tRNAcys 2.5 /s, tRNAcys 2.9 /s, tRNAcys 3 /s, tRNAcys 3.47 /s, L-cysteine 100 /s; evidence: experimental, PMID 12974627, 16843487, 12662918, 22184460, 21890630
21. tRNAarg + L-arginine + ATP => L-arginyl-tRNAarg + diphosphate + AMP (EC 6.1.1.19)
   enzyme: arginine—tRNA ligase, encoded by argS (b1876); cofactors: Mg2+; inhibited by L-canavanine (competitive), AMP (noncompetitive), diphosphate (noncompetitive), L-homoarginine (competitive); Km L-arginine 9 µM, L-arginine 110 µM, L-arginine 150 µM, L-arginine 700 µM, ATP 1200 µM, ATP 1350 µM, ATP 1900 µM, ATP 2000 µM, tRNAarg 1 µM, tRNAarg 1.9 µM, tRNAarg 3 µM, L-arginine 13.7 µM, tRNAarg 2.5 µM, L-arginine 12 µM, ATP 900 µM; kcat tRNAarg 2 /s, tRNAarg 17 /s, tRNAarg 21.9 /s, ATP 26 /s; evidence: experimental, PMID 3064808, 37899, 4890761, 795645, 384995, 3064807, 16427818. Note: One molecule of ATP is utilized per aminoacylation reaction [PMID 384995, 37899].

Genes (109): metG, glyQ, glyS, hisS, lysU, lysS, pheT, pheS, proS, serS, thrS, trpS, tyrS, aspS, asnS, alaS, valS, leuS, ileS, gltX, glnS, cysS, argS, argX, argU, argY, argV, argZ, argW, argQ, cysT, glnV, glnW, glnX, glnU, gltV, gltW, gltT, gltU, ileU, ileV, ileY, ileX, ileT, leuZ, leuV, leuQ, leuW, leuT, leuX, leuU, leuP, valZ, valW, valT, valX, valU, valY, valV, alaW, alaT, alaX, alaU, alaV, asnU, asnV, asnW, asnT, aspU, aspV, aspT, tyrV, tyrT, tyrU, trpT, thrW, thrT, thrU, thrV, selC, serW, serT, serX, serU, serV, proK, proL, proM, pheU, pheV, metU, metT, lysT, lysY, lysV, lysZ, lysW, lysQ, hisR, glyT, glyX, glyU, glyY, glyV, glyW, metW, metY, metZ, metV

The pathway described above is: tRNA charging

Identifier: TRNA-CHARGING-PWY
Pathway class: Aminoacyl-tRNA Charging; Metabolic Clusters
Evidence: experimental

Summary:
This pathway groups together all E. coli tRNA charging reactions.
